Causal activity model. Organism: Mus musculus.

1. activity of Dot1l [direct assay, mutant phenotype: PMID 20427473]
   is causally upstream of or within, negative effect (-) step 8 (gene expression) [direct assay, mutant phenotype: PMID 20427473]
2. activity of Scnn1a [direct assay: PMID 20427473]
   is causally upstream of or within step 6 (cellular response to aldosterone) [direct assay: PMID 20427473]
3. activity of Scnn1b [direct assay: PMID 20427473]
   is causally upstream of or within step 6 (cellular response to aldosterone) [direct assay: PMID 20427473]
4. activity of Scnn1g [direct assay: PMID 20427473]
   is causally upstream of or within step 6 (cellular response to aldosterone) [direct assay: PMID 20427473]
5. activity of Sgk1 [direct assay: PMID 20427473]
   is causally upstream of or within step 6 (cellular response to aldosterone) [direct assay: PMID 20427473]
6. cellular response to aldosterone
   part of: sodium ion transport [PMID 20427473]
7. activity of Mllt3 [direct assay, mutant phenotype: PMID 20427473]
   is causally upstream of or within step 8 (gene expression) [direct assay, mutant phenotype: PMID 20427473]
8. gene expression
   input: Scnn1a [PMID 20427473]; Scnn1b [PMID 20427473]; Scnn1g [PMID 20427473]
   part of: sodium ion transport [PMID 20427473]
9. activity of Il6 [direct assay: PMID 20504903]
   is causally upstream of or within, positive effect (+) step 10 (gene expression) [direct assay: PMID 20504903]
10. gene expression
   input: Prss8 [PMID 20504903]; Scnn1a [PMID 20504903]; Scnn1g [PMID 20504903]; Scnn1b [PMID 20504903]
   part of: sodium ion transport [PMID 20504903]
Other statements:
- Dot1l (located in cytoplasm) [direct assay: PMID 20427473]
- Dot1l (located in nucleus) [direct assay: PMID 20427473]
- Mllt3 (located in nucleus) [direct assay: PMID 20427473]

Gene products: Dot1l, Il6, Mllt3, Prss8, Scnn1a, Scnn1b, Scnn1g, Sgk1

Model: Dot1l Scnn1b Scnn1b Scnn1g Il6 mouse PMID:20427473 PMID:20504903